SLC25A5 (solute carrier family 25 (mitochondrial carrier; adenine nucleotide translocator), member 5)
Signalling relations curated in SPIKE. Organism: Homo sapiens.

Upstream: NFIA regulates (effect not stated) SLC25A5 by transcription regulation [Barath 2004, PMID 15096217] [Luciakova 2003, PMID 12777383]
Interacts with: IKBKG (Y2H) [PMID 14743216, 17145710]; NFKB1 (IP) [PMID 14743216]; EGFR (Y2H) [PMID 17145710]; PRKAA1 (Y2H) [PMID 17145710]; HLA-B (IP) [PMID 17353931]; MAP3K1 (Y2H) [PMID 14743216, 17145710]; MAP3K3 (Y2H) [PMID 14743216, 17145710]; SIRT4 (IP) [PMID 17715127]; TRADD (Y2H) [PMID 14743216, 17145710]; NFKBIA (Y2H) [PMID 14743216, 17145710]; RPAIN [PMID 14743216]; RELA (Y2H) [PMID 14743216, 17145710]; TNFRSF1A (Y2H) [PMID 14743216, 17145710]; TNFRSF1B (Y2H) [PMID 14743216, 17145710]; TRAF2 (Y2H) [PMID 14743216, 17145710]; TRAF1 (Y2H) [PMID 14743216, 17145710]; MPRIP [PMID 14743216]; MPG (IP) [PMID 17353931]; RIPK3 (Y2H) [PMID 14743216, 17145710]; RIPK1 (Y2H) [PMID 14743216, 17145710]